Automatic matches of the figure's words to Homo sapiens gene names (unchecked): SPTLC3, EGF, SGPL1, KDSR, SPHK1, SGPP2, DEGS2, ASAH1, ACER1, DEGS1, UGCG, SMPD3, SGMS2, FA2H

Caption: EGF decreases sphingolipid biosynthesis transcripts. A: sphingolipid metabolism. This pathway was constructed based on the sphingolipid metabolism pathway in the KEGG database and figures in Refs. and and was drawn using ChemBioDraw Ultra 12.0 (CambridgeSoft, Cambridge, MA). The initial condensation, catalyzed by SPTLC, is also the rate-limiting step for de novo synthesis, forming 3-ketodihydro-sphingosine (). This product is then rapidly reduced to sphinganine, which is then acylated by a member of the LASS family of enzymes to form dihydroceramide. LASS3 is the most relevant isozyme for ceramides of the epidermal barrier due to its fatty acyl-CoA chain length specificity (). Dihydroceramide is then desaturated by DEGS1/2 or hydroxylated by DEGS2 (exclusively), to form ceramides and phytoceramides, respectively. Ceramides Cer5(AS) and Cer2(NS) may also be formed via the Salvage Pathway by LASS acylation of sphingosine already present in the cell. These reactions occur in the endoplasmic reticulum. At this point, the pool of newly formed ceramides and phytoceramides are trafficked to the Golgi apparatus. UGCG glycosylates all ceramides and phytoceramides to form glucosylceramides. SGMS catalyzes the addition of choline phosphate (from phosphatidylcholine) to Cer5 and Cer2 to form sphingomyelin. These 2 products (glucosylceramides and sphingomyelin) are packaged into the lamellar bodies, which are extruded at the intersection of the stratum granulosum and stratum corneum. EGF relative fold changes determined by qRT-PCR are shown. *Effects of EGF are significant by Student's t-test (P < 0.05). B: qRT-PCR analysis of transcripts encoding enzymes involved in sphingolipid biochemical pathways (n = 3–4). Results are expressed relative to values obtained in samples grown to 50% confluent cell density without EGF following normalization to values of TUBA1C. †Comparison between the untreated samples (confluent cell density effect). *Comparison between control and EGF at 100% confluent cell density. All bars indicate means ± SD. Student's t-test with Ŝidák-Bonferroni correction was used to evaluate statistical significance. ††P < 0.01, †††P < 0.001, *P < 0.0253 (Ŝidák-Bonferroni correction P value cut-off), **P < 0.01, ***P < 0.001.
Paper: EGFR regulation of epidermal barrier function. Quynh T. Tran, et al. Physiol Genomics. 2012 Apr 15;44(8):455-469. PMC3339861, Fig. 3
Pathway figure: EGF decreases sphingolipid biosynthesis transcripts
